A serendipitous pathway that can restore PLP biosynthesis in a strain of E
Inhibitory cross-talk upon introduction of a new metabolic pathway into an existing metabolic network. Juhan Kim, et al. Proc Natl Acad Sci U S A. 2012 Oct 16;109(42):E2856-E2864. PMC3479479, F1

A serendipitous pathway that can restore PLP biosynthesis in a strain of E. coli that lacks pdxB when either yeaB or thrB is overexpressed.
